# UxuR - Bacteroidaceae

Organism: Bacteroidaceae
Source: RegPrecise 3
Regulator type: Transcription factor
Regulation mode: repressor
Genomes: Bacteroides thetaiotaomicron VPI-5482 (3 genes); Bacteroides ovatus ATCC 8483 (3 genes); Bacteroides plebeius DSM 17135 (3 genes)
Most common sites: CGTGTGTGCGCACACACT, TGTGTGTGCGCACACACT, TGCGTGTTCGCACACACG

Regulated gene orthologs, most conserved first:
- uxuR (Predicted transcriptional regulator for glucuronate catabolism, LacI family): 3 of 3 genomes (BT1434, BACOVA_00860, BACPLE_03706)
- uxuB (D-mannonate oxidoreductase (EC 1.1.1.57)): 3 of 3 genomes (BT1433, BACOVA_00859, BACPLE_03707)
- uxuA (Mannonate dehydratase (EC 4.2.1.8)): 3 of 3 genomes (BT1432, BACOVA_00858, BACPLE_03708)

Biological process: Glucuronate utilization
Effector: Glucuronate
Regulator family: LacI
